hydroxysqualene synthase
Rhea reaction RHEA:47984

Enzyme classification: EC 4.2.3.156, hydroxysqualene synthase
Equation: presqualene diphosphate + H2O = hydroxysqualene + diphosphate
Left side:
- presqualene diphosphate [presqualene diphosphate(3−)]: CHEBI:57310; formula C30H49O7P2, charge -3; SMILES CC(C)=CCC/C(C)=C/CC/C(C)=C/[C@H]1[C@H](COP(=O)([O-])OP(=O)([O-])[O-])[C@@]1(C)CC/C=C(\C)CCC=C(C)C
- H2O [water]: CHEBI:15377; formula H2O, charge 0; SMILES O
Right side:
- hydroxysqualene [(R)-12-hydroxysqualene]: CHEBI:88123; formula C30H50O, charge 0; SMILES CC(C)=CCC/C(C)=C/CC/C(C)=C/C[C@@H](O)/C=C(\C)CC/C=C(\C)CCC=C(C)C
- diphosphate [diphosphate(3−)]: CHEBI:33019; formula HO7P2, charge -3; SMILES O=P([O-])([O-])OP(=O)([O-])O
Reaction SMILES (left to right): CC(C)=CCC/C(C)=C/CC/C(C)=C/[C@H]1[C@H](COP(=O)([O-])OP(=O)([O-])[O-])[C@@]1(C)CC/C=C(\C)CCC=C(C)C.[H]O[H]>>CC(C)=CCC/C(C)=C/CC/C(C)=C/C[C@@H](O)/C=C(\C)CC/C=C(\C)CCC=C(C)C.O=P([O-])([O-])OP(=O)([O-])O
Status: approved, chemically balanced.
Cross-references: MetaCyc RXN-17129; KEGG R11410

Enzymes curated in Swiss-Prot (3 proteins, 3 organisms):
- Rhodopseudomonas palustris (strain ATCC BAA-98 / CGA009): hpnC, Hydroxysqualene synthase (Q6N3F1; experimental; PMID:26258173)
- Zymomonas mobilis subsp. mobilis (strain ATCC 31821 / ZM4 / CP4): hpnC, Hydroxysqualene synthase (Q5NP67; experimental; PMID:26258173)
- Sinorhizobium fredii (strain NBRC 101917 / NGR234): NGR_a00430, Hydroxysqualene synthase (P55351; by similarity)

Literature: PMID:26258173
